Organism: Homo sapiens
Category: Drug Action

Compounds and other labels in the diagram
Alvimopan

Pathway: Alvimopan Drug Metabolism Action Pathway (SMP0144030, PW145698)